HNRNPD(p45)-ZFP36L1 complex
Homo sapiens, CORUM

Synonyms: AUF1(isoform p45)-ZFP36L1 complex
Purification: coimmunoprecipitation
Reference: PMID 22203679

Subunits (2):
- HNRNPD (heterogeneous nuclear ribonucleoprotein D): Heterogeneous nuclear ribonucleoprotein D0
- ZFP36L1 (ZFP36 like 1 zinc finger CCCH-type): mRNA decay activator protein ZFP36L1
